Gsdmc: innate immunity interactions
Curated in InnateDB. Organism: Mus musculus.

- Tal1 interacts with Gsdmc (physical association; Gsdmc dna). chromatin immunoprecipitation assay, hematopoietic progenitor cell, hematopoietic cell line, PMID 19346495